Organism: Escherichia coli K-12 MG1655
EC: 2.7.7.6
Location: Cytoplasmic
General function: Involved in DNA-directed RNA polymerase activity
Specific function: DNA-dependent RNA polymerase catalyzes the transcription of DNA into RNA using the four ribonucleoside triphosphates as substrates. This subunit plays an important role in subunit assembly since its dimerization is the first step in the sequential assembly of subunits to form the holoenzyme

## Reactions
Adenosine triphosphate + RNA <=> Pyrophosphate + RNA
Nucleoside triphosphate + RNA <=> Pyrophosphate
Nucleoside triphosphate + RNA(n) => Pyrophosphate + RNA(n+1)

## Metabolites
Adenosine triphosphate; Cytidine triphosphate; Guanosine triphosphate; Pyrophosphate; Uridine triphosphate

## Gene Ontology
Function: binding; catalytic activity; DNA binding; DNA-directed RNA polymerase activity; nucleic acid binding; nucleotidyltransferase activity; protein binding; protein dimerization activity; RNA polymerase activity; transferase activity; transferase activity, transferring phosphorus-containing groups
Process: biosynthetic process; cellular macromolecule biosynthetic process; macromolecule biosynthetic process; metabolic process; transcription; transcription, DNA-dependent

## References
PMID 2989779, PMID 9278503, PMID 16738553, PMID 2235479, PMID 7491496, PMID 9298646, PMID 6379605, PMID 323055, PMID 387752, PMID 3894886, PMID 9657722

Protein: DNA-directed RNA polymerase subunit alpha (rpoA, b3295, UniProt P0A7Z4); also called RNAP subunit alpha, RNA polymerase subunit alpha, Transcriptase subunit alpha